RPL33B (SGD:S000005760)
Organism: Saccharomyces cerevisiae S288C
Type: Gene Ontology causal activity model

Annotated activities:
- RPL33B acts in cytoplasmic translation [PMID 18782943]
- RPL33B has structural constituent of ribosome [PMID 18782943]
Other statements:
- RPL33B (part of cytosolic large ribosomal subunit) [PMID 18782943]